Protein complexes predicted from mass spectrometry experiments, hu.MAP 3.0, confidence level 5 of 6 (1 is the highest)
Organism: Homo sapiens

Complex 11036.1: USP2, NPSR1, CAPN12, PLD5, ENGASE, OTUB2, SLC40A1, PEMT
Complex 11037.1: RO60, EEFSEC, NSUN2, SKIC2, DECR1, UTP14C, SKIC3, CYP20A1, RPS27L, UTP14A, SKIC8, PNO1, MTPAP, ABCF2
Complex 11038.1: GMDS, PAGE4, TNKS, SEC22A, CGREF1, TNKS2
Complex 11039.1: ZFP36L2, LPIN1, CAMKK1, LPIN2, LPIN3
Complex 11040.1: B4GALT3, CYB5D2, XYLT2, ADAM21
Complex 11041.1: NXPH2, CD48, NXPH1, SP3, PCDH1, GPR107, CTHRC1
Complex 11042.1: DENND2C, FBXO27, BOC
Complex 11043.1: PRSS8, IL27RA, TMX4
Complex 11044.1: C2CD2L, PCDHB16, PCDHB8, PCDHB10, PCDHGB4, PCDHB9, PCDHB6, PCDHB5, PCDHB4, PCDHB3, PCDHB2, PCDHGB5, PCDHGB3, PCDHGB2, PCDHGB1
Complex 11045.1: LALBA, CSN3, LIG1, ZBTB25, ELP6, ZBTB2, ELP5, ELP4, PIPOX, ZNF639
Complex 11046.1: SYCE3, PEX11B, CENPE, CAMSAP2, PKN1, KIZ, SASS6, MAP3K15, SCLT1, KIFC3
Complex 11047.1: NCBP1, MKRN3, PABPC1L, PABPN1, GSPT2, MKRN2, PAIP1, MKRN1
Complex 11048.1: POTEF, PHACTR2, UBC, CAP2, ACTA2, ACTC1, CAP1, ACTBL2, LRRC20, PROK2
Complex 11049.1: TUSC2, HSPA4L, BAG2, BAG3, P0DMV9, HSPA8, POU2F1, HSPA6, DNAJB1, STIP1, HSPA1L, HSPA4, HSPA2, HSF1, HSF2, MLF2, HERC4, C3orf38, PNPLA5, CCDC117, METTL21A, HSPH1, DNAJC7, ILRUN, ARMC1, HSPBP1, DNAJB4, BAG5, HSF4, STUB1
Complex 11050.1: PDLIM1, ACTN2, HORMAD2
Complex 11051.1: TH, MTFR2, KDM3B, ZBTB34
Complex 11052.1: UBB, OR4N2, OR10S1, OR5M8, ZFAND2B, SMO
Complex 11053.1: CDC20B, LENG1, IVNS1ABP
Complex 11054.1: RALBP1, MSANTD4, REPS2, KIFC1, GOLGA6A
Complex 11055.1: AGRP, TK1, NCF1, CRIP1
Complex 11056.1: PTS, TEX29, FNDC8
Complex 11057.1: DCT, GIPC2, SEMA4C
Complex 11058.1: GPX1, SPIN4, SPIN3, YRDC, SPIN2B, SPINDOC, XPNPEP1, CGGBP1, SPIN1
Complex 11059.1: SLIT1, HTR1B, SLC1A4, GALNT3, NAPEPLD, SYNE2, ELOVL1, CLEC4M, CD209, TMCC3, RFNG
Complex 11060.1: ATF1, ARHGAP22, AGAP3
Complex 11061.1: TNRC6A, AGO3, TNRC6C, AGO4, AGO1, TNRC6B
Complex 11062.1: FGF17, ANKRD17, FGFBP1, ANKHD1, TRIM56
Complex 11063.1: H2AB1, P31941, NAP1L1, TOP2B, NOL9, WDR18, SENP3, LAS1L
Complex 11064.1: GPANK1, TTC19, ZNF786, TOPORS
Complex 11065.1: FHIP2A, MAP3K15, FHIP2B, POC5, HOOK2, SIRAL2, TNFSF13B
Complex 11066.1: KLHL12, KLHL17, ARMC10, KLHL3
Complex 11067.1: BTAF1, LPAR6, STARD3, TMEM177, COA6, SLC18B1, ABHD17C, NIPA1, ADCK1, SLC60A1, ABHD17A, CYSTM1, DOP1B
Complex 11068.1: SIVA1, PCNA, PCLAF, FANCM
Complex 11069.1: DDX5, CCDC125, FNBP4, DDX17, LURAP1
Complex 11070.1: FDPS, MCCD1, PDSS2, FMC1
Complex 11071.1: SLC17A2, TMEM31, VPS13D, UBQLN4, ZRANB1, UBQLN2, UBQLN1
Complex 11072.1: STX10, TNFRSF8, PTPRCAP, CEP57, TMEM204, FTSJ1
Complex 11073.1: SAP18, CASC3, PRPF40A, SRSF10, ZRANB2, LUC7L3, SNRNP70, U2AF2, NKTR, RBM25, CLK1, CLK2, CLK3, NCBP2, MAGOH, TRA2B, SRSF2, AKAP17A, SRSF11, NCBP1, SRSF9, PPIG, PRP4K, TRA2A, RNPS1, SRSF7, PABPC1L, PRPF38B, JMJD6, RSBN1L, ZC3H14, FIP1L1, NKAPD1, RBBP6, PABPN1, ZC3H18, GPALPP1, SRRM1, GSPT2, NKAP, SNIP1, SREK1, SRSF12, MAGOHB, YTHDC1, SRSF8, PYM1, SRRT, SETD2, MKRN2, PNN, CAAP1, LUC7L, ARGLU1, BCLAF1, NFKBIL1, MKRN1, PUF60, GPATCH8, RALY, ACIN1, PAIP2B, SRRM2, THRAP3, LUC7L2, CCDC9, RBM8A
Complex 11074.1: APEX1, MAP4, CALD1, MYLK, API5, TJP2
Complex 11075.1: GJB3, GJB5, INKA1, CALHM2, PRND
